Relations of Homo sapiens SCFD2 in Comparative Toxicogenomics Database, through Pathway Commons
Pathway Commons computed the links between genes from records about chemicals. Many just mean that two genes share a chemical or a treatment in the cited papers.

SCFD2 has its expression controlled by INS [PMID 28628672]; NOG [PMID 27188386].
SCFD2 is affected by 3-isobutyl-1-methyl-7H-xanthine [PMID 28628672]; 4,4'-sulfonyldiphenol [PMID 28628672, 31601247]; CGP 52608 [PMID 28238834]; Copper [PMID 20971185]; O-methyleugenol [PMID 32234424]; Zinc deficiency [PMID 19071009]; acetylsalicylic acid [PMID 11906190]; aflatoxin B1 [PMID 19770486, 20106945, 21632981, 21641981, 22100608, 27153756]; aristolochic acid A [PMID 33212167]; atrazine [PMID 22378314]; benzo[a]pyrene [PMID 19770486, 20064835, 20106945, 21632981, 22316170, 25690898 and 2 more]; benzo[a]pyrene diol epoxide I [PMID 26238291]; bisphenol A [PMID 28505145, 31601247]; carbamazepine [PMID 25979313]; cisplatin [PMID 19561079, 27392435, 27594783]; cobalt dichloride [PMID 19320972]; copper(II) sulfate [PMID 19549813]; dexamethasone [PMID 28628672]; dioxygen [PMID 26516004]; dorsomorphin [PMID 27188386]; doxorubicin [PMID 29803840]; ethyl methanesulfonate [PMID 23649840]; formaldehyde [PMID 23649840, 27664576]; fulvestrant [PMID 31601247]; hydroquinone [PMID 31256213].
SCFD2 is affected by indometacin [PMID 28628672]; ivermectin [PMID 32959892]; methyl methanesulfonate [PMID 23649840, 26011545]; methylmercury chloride [PMID 28001369]; paracetamol [PMID 21420995, 29067470, 33387578]; pinostrobin [PMID 37164308]; potassium chromate [PMID 22714537]; quercetin [PMID 21632981]; sodium arsenite [PMID 28595984, 34032870]; trichostatin A [PMID 24935251, 26272509, 27188386]; valproic acid [PMID 23179753, 24383497, 25192806, 25979313, 26272509, 27188386 and 2 more].
SCFD2 is in a complex with RORA.